Organism: Salmonella paratyphi A (strain AKU_12601)

Sub-pathway: L-threonine from L-aspartate
Step 4 of 5: Homoserine kinase, gene thrB (SSPA0003), UniProt B5BLG9, EC 2.7.1.39
  L-homoserine + ATP = O-phospho-L-homoserine + ADP + H(+) [RHEA:13985]
  Location: Cytoplasm
  Function: Catalyzes the ATP-dependent phosphorylation of L-homoserine to L-homoserine phosphate.
  Evidence for the pathway: by sequence model

Pathway: L-threonine biosynthesis (amino-acid biosynthesis) in Salmonella paratyphi A (strain AKU_12601).
